Sterigmatocystin-Induced DNA Damage Triggers G2 Arrest via an ATM/p53-Related Pathway in Human Gastric Epithelium GES-1 Cells In Vitro
Sterigmatocystin-Induced DNA Damage Triggers G2 Arrest via an ATM/p53-Related Pathway in Human Gastric Epithelium GES-1 Cells In Vitro. Donghui Zhang, et al. PLoS One. 2013;8(5):e65044. PMC3660384, F8

In response to ST-induced DNA damage, ATM serves as a signal transducer for the activation of its downstream signaling pathway. Activated ATM simultaneously phosphorylates the Thr-68 and Ser-15 residues of Chk2 and p53, respectively. These phosphorylations lead to the activation of their downstream pathway components, which results in the inhibition of the activation of Cdc25 and an increase in the expression of p21waf1. These steps finally result in the inactivation of the Cyclin B1/Cdc2 complex and the induction of G2 arrest.

Text mining of the figure suggests these Mus musculus genes: st, Atm, Cdc25c
